Relations of Homo sapiens UQCRB in Comparative Toxicogenomics Database, through Pathway Commons
Gene-to-gene relations here were derived automatically, often by joining two papers through a shared chemical. They need not mean that one gene acts on the other.

UQCRB has its expression controlled by TP53 [PMID 15016801].
UQCRB has its state changed by ABCB1 [PMID 25728017, 28903495]; ALAD [PMID 16341691, 19515364, 20510440, 28903495, 30025905, 30081045]; ALDH2 [PMID 28212632, 28903495]; AQP7 [PMID 11972053, 32406909]; AQP9 [PMID 11972053, 19341753, 32406909]; AS3MT [PMID 28537708, 32406909]; BACH1 [PMID 28903495, 36096218]; CTSL [PMID 23968587, 32406909]; CYP2C19 [PMID 20443640, 24350712, 27464947]; CYP3A4 [PMID 20443640, 27464947]; CYP3A5 [PMID 20443640, 27464947]; CYP3A7 [PMID 20443640, 27464947]; GCLM [PMID 25728017, 28903495]; GSTO1 [PMID 16930657, 32406909]; GSTT1 [PMID 25728017, 28903495]; HECTD4 [PMID 28212632, 28903495]; MT2A [PMID 22005883, 28903495]; MYL2 [PMID 28212632, 28903495]; PNP [PMID 12928150, 19248796, 32406909]; SLC11A2 [PMID 25483413, 28903495]; SLC4A7 [PMID 17687451, 28903495]; SLCO1B1 [PMID 16479312, 32406909]; STIM1 [PMID 24953315, 28903495]; TRPC1 [PMID 24953315, 28903495]; VDR [PMID 19515364, 20692022, 23433214, 28903495].
UQCRB is affected by (-)-epigallocatechin 3-gallate [PMID 22079256]; 2,3,7,8-tetrachlorodibenzodioxine [PMID 20399798, 23152189, 34747641]; 5-Hydroxythalidomide; 5-fluorouracil; CGP 52608 [PMID 28238834]; Copper [PMID 24690739]; Mercury [PMID 16823088]; Selenium [PMID 19244175]; arsenite(3-) [PMID 32406909]; atrazine [PMID 22378314, 27114639]; benzo[a]pyrene [PMID 27901495]; bilirubin IXalpha [PMID 20196124]; bisphenol A [PMID 37567409]; bisphenol F [PMID 34186270]; bortezomib [PMID 20977926]; butanal [PMID 26079696]; dibenz[a,h]anthracene [PMID 16269432]; dicrotophos [PMID 28302478]; disodium selenite [PMID 18175754]; disulfiram [PMID 24690739]; hydralazine [PMID 17183730]; ivermectin [PMID 32959892]; lead(0) [PMID 28903495]; lipopolysaccharide [PMID 31059760]; mifepristone [PMID 17584828].
UQCRB is affected by paracetamol [PMID 31059760]; potassium chromate [PMID 22079256]; rotenone [PMID 18191903]; thapsigargin [PMID 22378314]; tunicamycin [PMID 22378314]; valproic acid [PMID 17183730, 17292431, 23179753, 25192806, 25979313, 27188386 and 2 more].
UQCRB is in a complex with G3BP1; RORA.